Sharpin (MGI:MGI:1913331)
Organism: Mus musculus
Type: Gene Ontology causal activity model

Annotated activities:
- Sharpin acts causally upstream of or within mitochondrion organization (occurs in keratinocyte; occurs in stomach proventricular region) [mutant phenotype: PMID 7792947]
- Sharpin acts causally upstream of or within apoptotic nuclear changes (occurs in stomach proventricular region; occurs in keratinocyte) [mutant phenotype: PMID 7792947]
- Sharpin acts causally upstream of or within apoptotic nuclear changes (occurs in keratinocyte; occurs in epidermis) [mutant phenotype: PMID 7792947]
- Sharpin acts causally upstream of or within apoptotic nuclear changes (occurs in keratinocyte; occurs in esophagus) [mutant phenotype: PMID 7792947]
- Sharpin acts causally upstream of or within keratinization [mutant phenotype: PMID 7792947]
- Sharpin acts causally upstream of or within mitochondrion organization (occurs in keratinocyte; occurs in epidermis) [mutant phenotype: PMID 7792947]
- Sharpin acts causally upstream of or within mitochondrion organization (occurs in keratinocyte; occurs in esophagus) [mutant phenotype: PMID 7792947]
- Sharpin acts causally upstream of or within epidermis development [mutant phenotype: PMID 7792947]